2-(4-hydroxyphenyl)-3-methyl-1-(4-(2-piperidin-1-yl-ethoxy)-benzyl)-1H-indol-5-ol
Homo sapiens, Comparative Toxicogenomics Database, MeSH C439584

2-(4-hydroxyphenyl)-3-methyl-1-(4-(2-piperidin-1-yl-ethoxy)-benzyl)-1H-indol-5-ol results in decreased phosphorylation of protein:
- RB1, RPS6KB1 (PMID 16954435)

2-(4-hydroxyphenyl)-3-methyl-1-(4-(2-piperidin-1-yl-ethoxy)-benzyl)-1H-indol-5-ol results in decreased expression of protein:
- CCND1 (PMID 16954435)

Interactions in context:
- 2-(4-hydroxyphenyl)-3-methyl-1-(4-(2-piperidin-1-yl-ethoxy)-benzyl)-1H-indol-5-ol results in decreased expression of and results in decreased phosphorylation of and results in decreased activity of ESR1 protein (PMID 16954435)
- temsirolimus promotes the reaction [2-(4-hydroxyphenyl)-3-methyl-1-(4-(2-piperidin-1-yl-ethoxy)-benzyl)-1H-indol-5-ol results in decreased phosphorylation of RB1 protein] (PMID 16954435)
- temsirolimus promotes the reaction [2-(4-hydroxyphenyl)-3-methyl-1-(4-(2-piperidin-1-yl-ethoxy)-benzyl)-1H-indol-5-ol results in decreased phosphorylation of RPS6KB1 protein] (PMID 16954435)
